Pathway figure: Schematic diagram summarizing our findings for cell-type specific dysregulation of TRAIL, RANKL, and TWEAK signaling pathways in ASD
Paper: A multi-omics approach reveals dysregulated TNF-related signaling pathways in circulating NK and T cell subsets of young children with autism. Wared Nour-Eldine, et al. Genes Immun. 2025 Jul 30;26(5). PMC12527906, F6

Caption: Our study demonstrates upregulated levels of TNFSF10, TNFSF11, and TNFSF12 in the circulating plasma in ASD, with B cells, CD4 T cells, and NK cells likely contributing to these upregulations. In CD8 T cells, TRAIL and TWEAK signaling pathways are inhibited, ultimately leading to impaired cell fate regulation and a reduced inflammatory response. Although RANKL signaling is induced in both NK cells and CD4 T cells leading to an enhanced inflammatory response, the TWEAK signaling pathway is disrupted in NK cells resulting in inhibited inflammation in another population of this cell type. The green arrow indicates cell types producing a specific ligand, while the red arrow denotes the proposed signaling effect on their specific receptor
